Text mining of the figure suggests these Homo sapiens genes: ACLY

Caption: cerevisiae engineered strains. The engineered pathway in yeast with enhanced fatty acid synthesis was indicated by red dashed box. Both of the up-regulated and down regulated metabolic pathways in ∆idh1/2-acl strain were indicated by the different colored arrows. The proteins involved in other pathways that haven’t been detected from LC-MS/MS analysis were not shown in this diagram.
Paper: Comparative Proteomics Analysis of Engineered Saccharomyces cerevisiae with Enhanced Biofuel Precursor Production. Xiaoling Tang, et al. PLoS One. 2013;8(12):e84661. PMC3871657, Figure 4
Pathway figure: Comparative Proteomics Analysis of Engineered Saccharomyces cerevisiae with Enhanced Biofuel Precursor Production
